A KEGG ortholog group

Functional classification:
* KEGG Orthology (KO) > Brite Hierarchies > Protein families: signaling and cellular processes > Prokaryotic defense system
* Prokaryotic defense system > CRISPR-Cas system > Type III CRISPR-Cas system > Subtype III-B factors

This ortholog is CRISPR-associated protein Cmr2.
KEGG ortholog K19076
Symbol: cmr2, cas10

Genes in model organisms:
* Synechocystis sp. PCC 6803: sll7090

Cross-references:
* COG: COG1353

References:
* Hale CR et al. RNA-guided RNA cleavage by a CRISPR RNA-Cas protein complex. Cell 139:945-56 (2009) doi:10.1016/j.cell.2009.07.040
* Zhang J et al. Structure and mechanism of the CMR complex for CRISPR-mediated antiviral immunity. Mol Cell 45:303-13 (2012) doi:10.1016/j.molcel.2011.12.013
